1-deoxy-D-xylulose 5-phosphate biosynthesis in Azobacteroides pseudotrichonymphae genomovar. CFP2

Class: Metabolic intermediate biosynthesis

Sub-pathway: 1-deoxy-D-xylulose 5-phosphate from D-glyceraldehyde 3-phosphate and pyruvate
Step 1 of 1: 1-deoxy-D-xylulose-5-phosphate synthase, gene dxs (CFPG_664), UniProt B6YRV5, EC 2.2.1.7
  D-glyceraldehyde 3-phosphate + pyruvate + H(+) = 1-deoxy-D-xylulose 5-phosphate + CO2 [RHEA:12605]
  Cofactors: Mg(2+), thiamine diphosphate
  Function: Catalyzes the acyloin condensation reaction between C atoms 2 and 3 of pyruvate and glyceraldehyde 3-phosphate to yield 1-deoxy-D-xylulose-5-phosphate (DXP).
  Evidence for the pathway: by sequence model
